Reaction class: C5x-C8y:*-*:C2x+C2y+O5x-C8x+C8y+O1a; N2a-N1a:*-*:C2y-C8y
KEGG reaction class RC02320 (atom-type changes at the reaction centre, the different atoms and the matched atoms)

[Substrate-product pairs]
* 3-Hydroxyanthranilate / 6-Imino-5-oxocyclohexa-1,3-dienecarboxylate
* 2-Aminophenol / 6-Iminocyclohexa-2,4-dienone

[Reactions]
* 3-Hydroxyanthranilate + Oxygen <=> 6-Imino-5-oxocyclohexa-1,3-dienecarboxylate + Hydrogen peroxide (R02666)
* 2 2-Aminophenol + Oxygen <=> 2 6-Iminocyclohexa-2,4-dienone + 2 H2O (R08762)
